Category: Mitochondrial Complex II Deficiency
Organism: Homo sapiens
Source: DisGeNet, disease

Members (4):
SDHA, SDHAF1, SDHB, SDHD